Regulated operon: mhqA
Species: Bacillus subtilis 168
Database: DBTBS 4.1

Genes
Genes Synonyms Direction Genome position Function COG ID
mhqA
+ 1353080..1354030 COG2514R

Operon evidence: Northern blotting (1.0 kb transcript)
Reference: Towe E, et al. (2007), Nguyen VD, et al. (2007)

Promoters

Binding factor Regulation Location Absolute position Binding seq.(cis-element) Experimental evidence
SigA Promoter -50:+10 1352961..1353020 GGTGAAGCTGATATGTTGACTTTCTCATGCGAATAAAATACTTTGTTATTAGAACAATAA Towe S, et al. (2007): PE
YkvE Negative +20:+60 1353030..1353070 TATGATATGATATCTCGAAATCGAGATAAAATAACCTGGAG Towe S, et al. (2007): AR 2D-gel GS HM

Terminator

Terminator sequence Absolute position Position from stop codon Free energy [kcal/mol] Downstream of
CTTTTGCCTTCCGGCGCCGCCGGAGGGCTTTTTTTATTACCATA
     >>>>>>>>>>   <<<<<<<<<<
1354045..1354067
15..37
-18.5
mhqA
